RBX1 (Homo sapiens): relations recorded in Comparative Toxicogenomics Database
Gene-to-gene relations here were derived automatically, often by joining two papers through a shared chemical. They need not mean that one gene acts on the other.

RBX1 has its state changed by AQP7 [PMID 11972053, 32406909]; AQP9 [PMID 11972053, 19341753, 32406909]; AS3MT [PMID 28537708, 32406909]; CTSL [PMID 23968587, 32406909]; GSTO1 [PMID 16930657, 32406909]; PNP [PMID 12928150, 19248796, 32406909]; SLCO1B1 [PMID 16479312, 32406909].
RBX1 is affected by (-)-epigallocatechin 3-gallate [PMID 22079256]; 17beta-estradiol [PMID 23019147]; CD437 [PMID 12958071]; Copper [PMID 30911355]; Delta(9)-tetrahydrocannabinol [PMID 18454173]; all-trans-retinoic acid [PMID 33167477]; antimycin A [PMID 33512557]; arsenite(3-) [PMID 32406909]; bisphenol A [PMID 29027980, 29275510, 30903817, 37567409]; cadmium atom [PMID 35301059]; caffeine [PMID 35688186]; calycosin [PMID 24455688]; chelator [PMID 30911355]; chloropicrin [PMID 26352163]; cisplatin [PMID 21858171]; cobalt dichloride [PMID 19376846]; copper(II) sulfate [PMID 19549813]; deguelin [PMID 33512557]; dicrotophos [PMID 28302478]; dinophysistoxin 1 [PMID 28939011]; diuron [PMID 35967413]; doxorubicin [PMID 29803840]; ivermectin [PMID 32959892]; okadaic acid [PMID 28939011]; ozone [PMID 35430440].
RBX1 is affected by phenobarbital [PMID 19159669]; phorbol 13-acetate 12-myristate [PMID 19031421]; pinosylvin [PMID 23333577]; piroxicam [PMID 21858171]; potassium chromate [PMID 22079256]; pyrimidifen [PMID 33512557]; sertraline [PMID 24865413]; sodium arsenite [PMID 28595984, 29361514, 34032870]; solanesol [PMID 25645596]; tebufenpyrad [PMID 33512557]; thifluzamide [PMID 33512557]; urethane [PMID 28818685]; valproic acid [PMID 23179753, 28001369, 29154799]; zoledronic acid [PMID 28871336].
RBX1 is in a complex with CUL3 [PMID 11337588, 12609982, 14681455, 15601839, 15983046, 16166635 and 35 more]; G3BP1; KEAP1 [PMID 14681455, 15601839, 15983046, 24959344, 29249570, 35580799].